RACK1 and the microRNA pathway
RACK1 and the microRNA pathway. Corinna Speth, et al. Plant Signal Behav. 2014;9:e27909. PMC4091593

Figure 1. Model for RACK1 function in the plant and metazoan miRNA pathway. (A) RACK1 influences different steps of miRNA biogenesis and action. Green = plant proteins, Blue = Metazoan proteins, Grey = Common factors. (B) Exogenous or endogenous signals may affect the miRNA pathway by either modulating RACK1 abundance or function. This may lead to changes in miRNA expression and function in response to different stimuli.
